Pathway figure: NFKB activation pathway is regulated by S-nitrosylation
Paper: Nitrosothiols in the Immune System: Signaling and Protection. Pablo Hernansanz-Agustín, et al. Antioxid Redox Signal. 2013 Jan 20;18(3):288-308. PMC3518543, F4
Candidate Homo sapiens genes, from OCR of the figure and alias matching: SRC, TLR4, TIRAP, MYD88

Caption: The NF-κB activation pathway is regulated by S-nitrosylation. S-nitrosylation of the p50 and p65 subunits of NF-κB causes the inhibition of its binding to DNA. Upstream inhibition of the IκB-kinase (IKK) complex's kinase activity is induced by S-nitrosylation of the IKKβ subunit, abrogating NF-κB activation. S-nitrosylation of CD40 inhibits binding and activation by CD40L. MyD88 S-nitrosylation disrupts binding to its upstream partner toll/interleukin-1 receptor adaptor protein (TIRAP), which might serve to delay the development of the immune response. On the other hand, S-nitrosylation of Src may activate NF-κB (To see this illustration in color, the reader is referred to the web version of this article at www.liebertpub.com/ars).
